caffeine biosynthesis II (via paraxanthine)

Source: MetaCyc pathway diagram

Identifier: PWY-5038

Processes:
1. SAM + xanthosine => SAH + 7-methylxanthosine
   catalysed by: 7-methylxanthosine synthase
2. H2O + 7-methylxanthosine => D-ribofuranose + 7-methylxanthine + H+
   catalysed by: N-methyl nucleosidase (inhibited by EDTA, 7-methylhypoxanthine, 7-methylxanthine)
3. 7-methylxanthine + SAM => H+ + paraxanthine + SAH
   catalysed by: 7-methylxanthine:S-adenosyl-L-methionine 1-N-methyltransferase
4. paraxanthine + SAM => H+ + SAH + caffeine
   catalysed by: caffeine synthase
